A compound

## Properties
* Formula: C37H64N7O17P3S
* Exact mass: 1003.3292
* Mol weight: 1003.93

## Reactions
* Palmitoyl-CoA + NADP+ <=> this compound + NADPH + H+ (R01278, EC 1.3.1.38, 1.3.1.8)
* Palmitoyl-CoA + FAD <=> this compound + FADH2 (R01279, EC 1.3.3.6, 1.3.8.7)
* Palmitoyl-CoA + Acceptor <=> this compound + Reduced acceptor (R01282)
* (S)-3-Hydroxyhexadecanoyl-CoA <=> this compound + H2O (R04738, EC 4.2.1.17, 4.2.1.74)

## Pathways
* Fatty acid elongation (map00062)
* Fatty acid degradation (map00071)
* Metabolic pathways (map01100)
* Fatty acid metabolism (map01212)

## Modules
* Fatty acid elongation in mitochondria (M00085)
* beta-Oxidation (M00087)

## Classification
* Lipids > FA  Fatty acyls > FA07 Fatty esters > FA0705 Fatty acyl CoAs

This compound is trans-Hexadec-2-enoyl-CoA.
KEGG compound C05272
Also called: trans-2-Hexadecenoyl-CoA; (2E)-Hexadecenoyl-CoA

## Cross-references
* PubChem: 7659
* ChEBI: 28935
* LIPIDMAPS: LMFA07050144
* J-GLOBAL: J2.755.187D
